lamb2 (ZFIN:ZDB-GENE-081030-4)
Organism: Danio rerio
Type: Gene Ontology causal activity model

Annotated activities:
- lamb2 acts causally upstream of or within somite development [mutant phenotype: PMID 22713473]
- lamb2 acts causally upstream of or within muscle attachment [mutant phenotype: PMID 19736328]
- lamb2 acts causally upstream of or within glial cell development [mutant phenotype: PMID 30924555]
- lamb2 acts causally upstream of or within basement membrane assembly [mutant phenotype: PMID 19736328]
- lamb2 acts causally upstream of or within retina development in camera-type eye [mutant phenotype: PMID 30924555]